Reaction: PMF [side 1] + dADP [side 1] = PMF [side 2] + dADP [side 2]
Mass and charge balanced. Transport between compartments.

The same reaction in each source database:
- ModelSEED: H+ [outside] + dADP [outside] = H+ [inside] + dADP [inside]

Names: TRANS-RXNBWI-115572.ce.maizeexp.DADP_DADP

Source identifiers: ModelSEED rxn29856
MetaNetX MNXR179041
